Operon: ydgB to cotP operon
Species: Bacillus subtilis 168
Database: SubtiWiki

Genes in order:
1. ydgB (BSU_05570): unknown
2. ydgA (BSU_05560): unknown
3. cotP (BSU_05550): inner spore coat protein

Repressed by: gerE
Sigma factor: sigK
